Participants:
- O-acetyl-(R)-carnitine [O-acetyl-L-carnitine] (inside): CHEBI:57589; formula C9H17NO4, charge 0; SMILES CC(=O)O[C@H](CC(=O)[O-])C[N+](C)(C)C
- O-acetyl-(R)-carnitine [O-acetyl-L-carnitine] (outside): CHEBI:57589; formula C9H17NO4, charge 0; SMILES CC(=O)O[C@H](CC(=O)[O-])C[N+](C)(C)C
Reaction SMILES (left to right): CC(=O)O[C@H](CC(=O)[O-])C[N+](C)(C)C>>CC(=O)O[C@H](CC(=O)[O-])C[N+](C)(C)C
Status: approved, transport across a membrane, chemically balanced.

Enzymes curated in Swiss-Prot (6 proteins, 6 organisms):
- Homo sapiens (Human): SLC22A15, Solute carrier family 22 member 15 (Q8IZD6; physiological direction left-to-right and right-to-left; experimental; PMID:33124720)
- Mus musculus (Mouse): Slc22a1, Solute carrier family 22 member 1 (O08966; experimental; PMID:34040533)
- Bos taurus (Bovine): SLC22A1, Solute carrier family 22 member 1 (A7MBE0; by similarity)
- Oryctolagus cuniculus (Rabbit): SLC22A1, Solute carrier family 22 member 1 (O77504; by similarity)
- Rattus norvegicus (Rat): Slc22a1, Solute carrier family 22 member 1 (Q63089; by similarity)
- Sus scrofa (Pig): SLC22A1, Solute carrier family 22 member 1 (Q863T6; by similarity)

Literature: PMID:34040533, PMID:33124720

These participants make up RHEA:74319: O-acetyl-(R)-carnitine(in) = O-acetyl-(R)-carnitine(out)
Specific form of: an O-acyl-(R)-carnitine(in) = an O-acyl-(R)-carnitine(out) (RHEA:74347)
